MNXR152057: UDPglucose:4-hydroxymandelonitrile glucosyltransferase

Reaction: UDP (MNXM1102128) + H(+) (MNXM1) + taxiphyllin (MNXM735838) = UDP-alpha-D-glucose (MNXM1364019) + 4-hydroxymandelonitrile (MNXM97038)
Mass and charge balanced.
Compounds:
- UDP (MNXM1102128; chebi:58223), C9H11N2O12P2, charge -3, SMILES O=C1C=CN([C@@H]2O[C@H](COP(=O)([O-])OP(=O)([O-])[O-])[C@@H](O)[C@H]2O)C(=O)N1
- H(+) (MNXM1; mnx:PROTON), H, charge 1, SMILES [H+]
- taxiphyllin (MNXM735838; chebi:16267), C14H17NO7, charge 0, SMILES N#C[C@H](O[C@@H]1O[C@H](CO)[C@@H](O)[C@H](O)[C@H]1O)C1=CC=C(O)C=C1
- UDP-alpha-D-glucose (MNXM1364019; chebi:58885), C15H22N2O17P2, charge -2, SMILES O=C1C=CN([C@@H]2O[C@H](COP(=O)([O-])OP(=O)([O-])O[C@H]3O[C@H](CO)[C@@H](O)[C@H](O)[C@H]3O)[C@@H](O)[C@H]2O)C(=O)N1
- 4-hydroxymandelonitrile (MNXM97038; chebi:18115), C8H7NO2, charge 0, SMILES N#CC(O)C1=CC=C(O)C=C1
EC numbers: 2.4.1.178 (hydroxymandelonitrile glucosyltransferase)

The same reaction in each source database:
- KEGG R02709 (UDPglucose:4-hydroxymandelonitrile glucosyltransferase): UDP-glucose + 4-Hydroxymandelonitrile <=> UDP + Taxiphyllin
- Rhea 15961: 4-hydroxymandelonitrile + UDP-alpha-D-glucose = taxiphyllin + UDP + H(+)
- ModelSEED rxn01955 (UDPglucose:4-hydroxymandelonitrile glucosyltransferase; R02709): UDP-glucose + 4-Hydroxymandelonitrile = UDP + Taxiphyllin
